Organism: Homo sapiens
Category: Drug Action

Compounds and other labels in the diagram:
Biperiden

Pathway: Biperiden Drug Metabolism Action Pathway (PW144917)